Inpp5j (MGI:MGI:2158663)
Organism: Mus musculus
Type: Gene Ontology causal activity model

Annotated activities:
- Inpp5j has inositol-polyphosphate 5-phosphatase activity [sequence orthology: GO_REF:0000008]
- Inpp5j acts causally upstream of or within negative regulation of peptidyl-serine phosphorylation [direct assay: PMID 16280363]
- Inpp5j acts causally upstream of or within negative regulation of neuron projection development [mutant phenotype: PMID 16280363]
- Inpp5j has phosphatidylinositol-3,4,5-trisphosphate 5-phosphatase activity [direct assay: PMID 16280363]
Other statements:
- Inpp5j (located in cytoplasm) [sequence orthology: PMID 12536145]
- Inpp5j (located in dendritic shaft) [direct assay: PMID 16280363]
- Inpp5j (located in growth cone) [direct assay: PMID 16280363]
- Inpp5j (located in plasma membrane) [direct assay: PMID 16280363]
- Inpp5j (located in ruffle membrane) [sequence orthology: GO_REF:0000008]
- Inpp5j (located in ruffle) [sequence orthology: PMID 12536145]